RHEA:72727: UMP(out) + UDP-alpha-D-glucuronate(in) = UMP(in) + UDP-alpha-D-glucuronate(out)

Left side:
- UMP [uridine 5'-monophosphate(2−)] (outside): CHEBI:57865; formula C9H11N2O9P, charge -2; SMILES O=c1ccn([C@@H]2O[C@H](COP(=O)([O-])[O-])[C@@H](O)[C@H]2O)c(=O)[nH]1
- UDP-alpha-D-glucuronate [UDP-α-D-glucuronate(3−)] (inside): CHEBI:58052; formula C15H19N2O18P2, charge -3; SMILES O=C([O-])[C@H]1O[C@H](OP(=O)([O-])OP(=O)([O-])OC[C@H]2O[C@@H](n3ccc(=O)[nH]c3=O)[C@H](O)[C@@H]2O)[C@H](O)[C@@H](O)[C@@H]1O
Right side:
- UMP [uridine 5'-monophosphate(2−)] (inside): CHEBI:57865; formula C9H11N2O9P, charge -2; SMILES O=c1ccn([C@@H]2O[C@H](COP(=O)([O-])[O-])[C@@H](O)[C@H]2O)c(=O)[nH]1
- UDP-alpha-D-glucuronate [UDP-α-D-glucuronate(3−)] (outside): CHEBI:58052; formula C15H19N2O18P2, charge -3; SMILES O=C([O-])[C@H]1O[C@H](OP(=O)([O-])OP(=O)([O-])OC[C@H]2O[C@@H](n3ccc(=O)[nH]c3=O)[C@H](O)[C@@H]2O)[C@H](O)[C@@H](O)[C@@H]1O
Reaction SMILES (left to right): O=C1C=CN([C@@H]2O[C@H](COP(=O)([O-])[O-])[C@@H](O)[C@H]2O)C(=O)N1.O=C1C=CN([C@@H]2O[C@H](COP(=O)([O-])OP(=O)([O-])O[C@H]3O[C@H](C(=O)[O-])[C@@H](O)[C@H](O)[C@H]3O)[C@@H](O)[C@H]2O)C(=O)N1>>O=C1C=CN([C@@H]2O[C@H](COP(=O)([O-])[O-])[C@@H](O)[C@H]2O)C(=O)N1.O=C1C=CN([C@@H]2O[C@H](COP(=O)([O-])OP(=O)([O-])O[C@H]3O[C@H](C(=O)[O-])[C@@H](O)[C@H](O)[C@H]3O)[C@@H](O)[C@H]2O)C(=O)N1
Status: approved, transport across a membrane, chemically balanced.
Cross-references: Reactome R-HSA-9912889.2

Enzymes curated in Swiss-Prot (8 proteins, 6 organisms):
- Homo sapiens (Human): SLC35A5, UDP-sugar transporter protein SLC35A5 (Q9BS91; curator inference; PMID:2322548, PMID:30641943); SLC35D1, Nucleotide sugar transporter SLC35D1 (Q9NTN3; experimental; PMID:31423530)
- Bos taurus (Bovine): SLC35A5, UDP-sugar transporter protein SLC35A5 (A6QPI1; by similarity)
- Danio rerio (Zebrafish) (Brachydanio rerio): slc35a5, UDP-sugar transporter protein SLC35A5 (Q90X48; by similarity)
- Mus musculus (Mouse): Slc35d1, Nucleotide sugar transporter SLC35D1 (A2AKQ0; by similarity); Slc35a5, UDP-sugar transporter protein SLC35A5 (Q921R7; by similarity)
- Pongo abelii (Sumatran orangutan) (Pongo pygmaeus abelii): SLC35A5, UDP-sugar transporter protein SLC35A5 (Q5R4D7; by similarity)
- Xenopus laevis (African clawed frog): slc35a5, UDP-sugar transporter protein SLC35A5 (Q6DCG9; by similarity)

Literature: PMID:1730575, PMID:17599910, PMID:31423530, PMID:11322953
